Biosynthesis of marinophenazine A, phenaziterpene A in Streptomyces sp. CNQ-509

Organism: Streptomyces sp. CNQ-509 (NCBI taxon 444103)
Biosynthetic class: other, phenazine
Locus: KJ451627.1. Evidence linking the locus to the compound: Enzymatic assays
Annotation: completeness complete, quality questionable.

Cluster information for Marinophenazine A and B

Compounds
- marinophenazine A: C22H24N2O3, 364.1787 Da; SMILES C/C(=C\COc1cccc2c1nc1cccc(c1[n+]2[O-])O)/CCC=C(C)C; bioactivity: cytotoxic; structure evidence: NMR
- phenaziterpene A: C22H24N2O2, 348.1838 Da; SMILES CC(C)=CCC\C(C)=C\COC1=CC=CC2=NC3=C(O)C=CC=C3N=C12; bioactivity: cytotoxic; database ids npatlas:NPA015380

Genes, in cluster order
- cnq720 (AIT42110.1): putative transcriptional regulator. predicted role: other
- cnq721 (AIT42111.1): putative N-acylglucosamine-6-phosphate 2-epimerase
- cnq722 (AIT42112.1): hypothetical protein
- cnq723 (AIT42113.1): putative pyridoxamine 5'-phosphate oxidase
- cnq724 (AIT42114.1): putative sigma factor. predicted role: regulatory
- cnq725 (AIT42115.1): putative methyltransferase. predicted role: biosynthetic, additional
- cnq726 (AIT42116.1): putative FMN-dependent oxidase
- cnq727 (AIT42117.1): putative trans-2,3-dihydro-3-hydroxyanthranilate isomerase
- cnq728 (AIT42118.1): putative 2-amino-2-desoxy-isochorismate synthase. predicted role: biosynthetic, additional
- cnq729 (AIT42119.1): putative 2,3-dihydro-3-hydroxy-anthranilate (DHHA) synthase. predicted role: biosynthetic, additional
- cnq730 (AIT42120.1): putative 3-deoxy-D-arabino-heptulosonic acid 7-phosphate synthase
- cnq731 (AIT42121.1): putative enzyme of phenazine biosynthesis. predicted role: biosynthetic; domains phzB
- cnq732 (AIT42122.1): putative streptogrisin A
- cnq733 (AIT42123.1): hypothetical protein
- cnq734 (AIT42135.1): putative enzyme of phenazine biosynthesis. predicted role: biosynthetic; domains phzB
- cnq735 (AIT42124.1): putative monooxygenase. predicted role: other
- cnq737 (AIT42125.1): hypothetical protein
- cnq738 (AIT42126.1): putative prenyltransferase. predicted role: biosynthetic; domains orf2_PTase
- cnq739 (AIT42127.1): hypothetical protein. predicted role: other
- cnq740 (AIT42128.1): hypothetical protein
- cnq741 (AIT42129.1): hypothetical protein
- cnq742 (AIT42130.1): putative GntR family transcriptional regulator. predicted role: regulatory
- cnq743 (AIT42131.1): putative cellulose-binding protein
- cnq744 (AIT42132.1): putative deaminase reductase
- cnq745 (AIT42133.1): putative MFS transporter. predicted role: transport
- cnq746 (AIT42134.1): putative phosphatase

References: PMID 25224759, PMID 26319318